# 5-methyltetrahydropteroyltri-L-glutamate:L-homocysteine S-methyltransferase
KEGG reaction R04405

## Equation
5-Methyltetrahydropteroyltri-L-glutamate + L-Homocysteine <=> Tetrahydropteroyltri-L-glutamate + L-Methionine

## Compounds
L-Methionine (C00073, C5H11NO2S)
L-Homocysteine (C00155, C4H9NO2S)
Tetrahydropteroyltri-L-glutamate (C04144, C29H37N9O12)
5-Methyltetrahydropteroyltri-L-glutamate (C04489, C30H39N9O12)

## Substrate-product pairs
L-Methionine / L-Homocysteine (RC00035)
Tetrahydropteroyltri-L-glutamate / 5-Methyltetrahydropteroyltri-L-glutamate (RC00113)

## Pathways
Cysteine and methionine metabolism (map00270)
Metabolic pathways (map01100)
Biosynthesis of secondary metabolites (map01110)
Biosynthesis of amino acids (map01230)

## Modules
Methionine biosynthesis, aspartate => homoserine => methionine (M00017)

## Enzymes
5-methyltetrahydropteroyltriglutamate---homocysteine S-methyltransferase (EC 2.1.1.14)

## Orthologs
5-methyltetrahydropteroyltriglutamate--homocysteine methyltransferase (metE, K00549): budding yeast MET6; Arabidopsis MS2, ATMS1, MS3; E. coli metE

## Cross-references
RHEA: 21199
